10-trans-heptadecenoyl-CoA degradation (reductase-dependent, yeast)

12 reactions in ModelSEED biochemistry, ordered through shared intermediates.

1. unnamed reaction (rxn41463): NAD + (3R)-hydroxy, 6-trans-tridecenoyl-CoA <=> NADH + H+ + 6-trans-3-oxo-tridecenoyl-CoA. dG'0 6.4 +/- 0.3 kcal/mol (eQuilibrator)
2. unnamed reaction (rxn41118): Acetyl-CoA + 4-trans-undecenoyl-CoA <=> CoA + 6-trans-3-oxo-tridecenoyl-CoA. dG'0 7.4 +/- 0.4 kcal/mol (eQuilibrator)
3. unnamed reaction (rxn41849): H2O + NAD + O2 + CoA + (3R)-hydroxy-undecanoyl-CoA => NADH + Acetyl-CoA + H2O2 + H+ + (3R)-hydroxy-nonanoyl-CoA
4. unnamed reaction (rxn43644): H2O + NAD + O2 + CoA + (3R)-hydroxy-nonanoyl-CoA => NADH + Acetyl-CoA + H2O2 + H+ + 3-hydroxy-heptanoyl-CoA
5. unnamed reaction (rxn46007): H2O + NAD + O2 + CoA + 3-hydroxy-heptanoyl-CoA => NADH + Acetyl-CoA + H2O2 + H+ + CPD-15660
6. unnamed reaction (rxn42747): 2 H2O + 2 NAD + 2 O2 + 2 CoA + 10-trans-heptadecenoyl-CoA => 2 NADH + 2 Acetyl-CoA + 2 H2O2 + 2 H+ + 6-trans-tridecenoyl-CoA
7. unnamed reaction (rxn45137): O2 + 6-trans-tridecenoyl-CoA => H2O2 + 2-trans-6-trans-tridecadienoyl-CoA
8. enoyl-CoA hydratase (rxn47271): (3R)-hydroxy, 6-trans-tridecenoyl-CoA <=> H2O + 2-trans-6-trans-tridecadienoyl-CoA. dG'0 0.6 +/- 0.4 kcal/mol (eQuilibrator)
9. unnamed reaction (rxn42864): O2 + 4-trans-undecenoyl-CoA => H2O2 + 2-trans, 4-trans-undecadienoyl-CoA
10. unnamed reaction (rxn47940): NADPH + H+ + 2-trans, 4-trans-undecadienoyl-CoA => NADP + (3E)-undec-3-enoyl-CoA. dG'0 -15.5 +/- 0.4 kcal/mol (eQuilibrator)
11. unnamed reaction (rxn41686): (3E)-undec-3-enoyl-CoA <=> (3E)-undec-2-enoyl-CoA. EC 5.3.3.8; dG'0 0.0 +/- 0.0 kcal/mol (eQuilibrator)
12. unnamed reaction (rxn43616): (3R)-hydroxy-undecanoyl-CoA <=> H2O + (3E)-undec-2-enoyl-CoA. dG'0 0.6 +/- 0.4 kcal/mol (eQuilibrator)

Classes: Fatty Acid Degradation; Fatty Acid and Lipid Degradation; Degradation/Utilization/Assimilation